EC 3.1.1.32: phospholipase A1 (BRENDA) (part 7 of 7)
Reaction: phosphatidylcholine + H2O = 2-acylglycerophosphocholine + a carboxylate

Cloning (continued):
- LIPH and LIPI, DNA and amino acid sequence determination and analysis, conserved genomic organization of LIPI and LIPH, the LIPI locus is neighbored by a member of the RNA binding motif, RBM, family, RBM11; Gallus gallus [Hesse 2012]
- PCR product subcloned into the pAcGP67-B baculovirus transfer vector, expressed as wild-type and enzymatically inactivated mutant in Sf9-insect cells; Vespula vulgaris [Seismann 2010]
- phylogenetic tree, overview; Cavia porcellus, Drosophila melanogaster [Aoki 2007]
- polypeptide (amino acid number 368-486 of intracellular PLA1gamma) expressed as a glutathione S-transferase fusion protein in Escherichia coli. Purified protein used to immunize rats. The cDNA encoding intracellular PLA1gamma cloned into pEGFP-C3 vector and stably expressed in CHO cells; Homo sapiens [Morikawa 2009]
- recombinant enzyme expression; Streptomyces albidoflavus [Murayama 2013]
- recombinant expression in COS-1 cells, recombinant expression in Saccharomyces cerevisiae strain INVSc1, Rab5 enhances the growth defect of yeast cells producing VipD; Legionella pneumophila [Gaspar 2014]

Purification:
- ammonium sulfate, DEAE-cellulofine, ether-Toyopearl, hydroxylapatite, Toyopearl HW 50S; Katsuwonus pelamis [Hirano 2000]
- by nickel-chelating affinity chromatography; Vespula vulgaris [Seismann 2010]
- CM cation-exchange column chromatography and C4 reverse-phase HPLC column chromatography; Vespa basalis [Chou 2008]
- FLAG-tagged H-Rev107 by immunoprecipitation; Rattus norvegicus [Uyama 2009]
- heparin-Sepharose column chromatography and Superdex 200 gel filtration; Homo sapiens [Keller 2008]
- N156A mutant; Escherichia coli [Snijder 2001]
- native enzyme 1500fold from thrombin-activated platelets by anion exchange, hydrophobic interaction, and affinity chromatography; Homo sapiens [Bolen 2011]
- native PLA1 21fold from venom by gel filtration and cation exchange chromatography; Polybia paulista [Santos 2007]
- partial; Rattus norvegicus, Homo sapiens [Nalbone 1986, Bellini 1993]
- purified from epimastogote homogenate supernatants, DEAE-Trisacryl, ConA-Sepharose 4B, CM-Sepharose; Trypanosoma cruzi [Wainszelbaum 2001]
- Q sepharose column chromatography; Serratia sp. xJF1 [Fu 2008]
- rapid method, suitable for large-scale production; Tetrahymena thermophila [Guberman 1999]
- recombinant DAD1; Arabidopsis thaliana [Ishiguro 2001]
- recombinant enzyme by ammonium sulfate fractionation, hydrophobic interaction and cation exchange chromatography, followed by anion exchange chromatography; Streptomyces albidoflavus [Murayama 2013]
- recombinant extracellular enzyme to homogeneity from the culture supernatant by ammonium sulfate precipitation, hydrophobic interaction chromatography, and anion exchange chromatography; Streptomyces albidoflavus [Sugimori 2012]
- recombinant His-tagged phospholipase A1; Serratia sp. [Song 2000]
- recombinant His-tagged Vesv5 and Vesv1 wild-type and His-tagged Vesv1 mutant enzymes from Pichia pastoris strains X33 and KM71H from culture supernatant; Vespula vulgaris [Borodina 2011]
- recombinant His-tagged wild-type and mutant enzymes from Escherichia coli strain C41[DE3] by nickel affinity chromatography; Rickettsia prowazekii [Housley 2011]
- recombinant IPLA-1 from HEK-293 cells; Caenorhabditis elegans [Imae 2010]
- recombinant OMPLA; Escherichia coli [Kingma 2002]
- recombinant PAL; Serratia sp. [Song 2002]
- recombinant phospholipase A; Escherichia coli [Kingma 2002]
- recombinant phospholipase A1; Serratia sp. [Song 2000]
- recombinant PLA1 expressed in Saccharomyces cerevisiae; Aspergillus oryzae [Shiba 2001]
- soluble portion of recombinant His-tagged enzyme from Escherichia coli strain BL21 (DE3) pLysS by nickel affinity chromatography; Trypanosoma cruzi [Belaunzaran 2013]
- Superdex 200, partially purified; Bos taurus [Lin 2000]
- Triton X-100, Blue-Toyopearl, Red-Toyopearl, DEAE-Toyopearl, Green-agarose, Brown-agarose, Polylysine-agarose, Palmitoyl-CoA-agarose, Blue-5PW; Sus scrofa [Miyazawa 2003]

Application:
- analysis (development of a spectrophotometric assay to measure, continuously and specifically, phospholipase A1 or phospholipase A2 activities using synthetic glycerophosphatidylcholines containing alpha-oleostearic acid. Substrates 1-alpha-eleostearoyl-2-octadecyl-rac-glycero-3-phosphocholine or 1-octadecyl-2-alpha-eleostearoyl-rac-glycero-3-phosphocholine differentiate, with excellent accuracy, between PLA1 and PLA2 activity); Aspergillus oryzae [El Alaoui 2016]
- degradation (hydrolysis of nonpolar lipids, i.e. triacylglycerols, diacylglycerols and monoacylglycerols, when crude sunflower lecithin is treated with commercial product Lecitase VR Ultra. During the reaction, an acyl-migration phenomenon is observed. In 1 h of reaction the content of triacylglycerols decreases to 54%, while diacylglycerol and monoacylglycerol concentrations increase from 0.4 to 3.5 and from 1.9 to 6.5 g/100 g of crude lecithin, respectively. Along the reaction, different contents of glycerides can be achieved); Thermomyces lanuginosus [Goni 2018]
- food industry (the enzyme improves foaming stability and properties of skim milk and whey, implying that phospholipases can be useful tools for modifying the functionality of dairy products and ingredients); Fusarium venenatum [Lilbaek 2007]
- industry (enzyme can be used for degumming crude plant oil); Serratia sp. MK1 [Lim 2016]
- medicine (acidotropic accumulation of cocaine in lysosomes inhibits acid phospholipase A1 and inactivates acid sphingomyelinase, inducing a mixed lysosomal lipidosis); Rattus norvegicus [Nassogne 2004]
- medicine (may provide a valuable tool for diagnostic and therapeutic approaches in hymenoptera venom allergy. Recombinant Ves v 1 is an essential component to assess the sensitisation of individuals to yellow jacket venom and its recombinant availability complemented with Ves v 5 and phospholipase A2 from honeybee venom (Api m 1) allows for clear assignment of sensitisation patterns); Vespula vulgaris [Seismann 2010]
- medicine (role of enzyme in oncogenesis and metastasis of colorectal cancer. Tumor depth and hematogenous metastasis independently positively correlate with phospholipase A1 expression. High expression is associated with shorter disease-free survival, although it is not an independent predictive factor); Homo sapiens [Iida 2015]
- nutrition (the enzyme improves foaming stability and properties of skim milk and whey, implying that phospholipases can be useful tools for modifying the functionality of dairy products and ingredients); Fusarium venenatum [Lilbaek 2007]
- pharmacology (the recombinant protein is allergenic in a biological assay as demonstrated by its capability to induce histamine release of wasp venom-sensitive basophils. The recombinant phospholipase A1 presents a good candidate for wasp venom immunotherapy); Vespula vulgaris [Borodina 2011]
- synthesis (PLA1 may be used in lysolecithin production); Aspergillus oryzae [Shiba 2001]
- synthesis (bio-imprinting of phospholipase A1 with 5% soybean lecithin at pH 5.0, increases its phospholipase activity in lecithin-hexane solution by 30.9fold and substantially enhances its substrate specificity. Incorporated of 105 mg diatomite/mg as an immobilization carrier further increases phospholipase activity from 562 U/g to1288 U/g); Thermomyces lanuginosus [Li 2016]
- synthesis (expression of phospholipase A1 in Escherichia coli results in extremely low productivity associated with inhibition of transformed cell growth. Poduction of Serratia sp. phospholipase A1 in a cell-free protein synthesis system results in an over 1000fold higher titer of functional phospholipase A1); Serratia sp. MK1 [Lim 2016]
- synthesis (immobilized Aspergillus oryzae overexpressing phospholipase A1 and cultivated in the presence of reticulated polyurethane foams, shows extracellular phospholipase A1 activities of 51.2-62.0 U/ml after 96-120 h. The extracellular phospholipase A1 activity of the immobilized cells at 0.5% polypeptone concentration is 34.8 U/ml. High growth rates of immobilized cells contribute to the enhanced phospholipase A1 production); Aspergillus oryzae [Hama 2015]
- synthesis (maximum phospholipase A1 production of 51.55 U/ml can be achieved using defatted rice bran in solid state fermentation with moisture content of 1:1.5 and after 48h of incubation at 37°C); Bacillus inaquosorum [Kaur 2017]
- synthesis (optimal reaction conditions migration for partial hydrolysis of soy phosphatidylcholine in hexane in order to maximize the lysophosphatidylcholine content while suppressing acyl are 60°C, 3 h reaction time, with a water content of 10% of phosphatidylcholine, and enzyme loading of 1% of phosphatidylcholine. Under these conditions, the reaction products contain 83.7 mol% lysophosphatidylcholine and are free of glycerylphosphorylcholine. Gycerylphosphorylcholine has a higher total unsaturated fatty acid content than original phosphatidylcholine has and is mainly composed of linoleic acid); Thermomyces lanuginosus [Lim 2015]
- synthesis (preparation of L-alpha-glycerylphosphorylcholine via phospholipase A1-catalyzed hydrolysis of soy phosphatidylcholine. Optimal conditions are temperature 50°C, reaction time 30 h, water content 69 g/100 g of phosphatidylcholine weight, and enzyme loading 13 g/100 g of phosphatidylcholine weight. The optimal n-hexane-to-water ratio in the medium is 5.8:1 (v/v). L-alpha-glycerylphosphorylcholine with purity of 99.3 g/100 g is obtained); Thermomyces lanuginosus [Bang 2016]
- synthesis (the enzyme mixture from Thermomyces lanuginosus/Fusarium oxysporum acts as biocatalyst in a solvent-free system containing PLA1 for the modification of phosphatidylcholine from fatty acid saponification of fish oil, overview); Fusarium oxysporum, Thermomyces lanuginosus [Kim 2007]

Names used:
- the enzyme belongs to the ExoU family of PLAs; Rickettsia prowazekii [Housley 2011]
- the enzyme belongs to the pancreatic lipase gene family; Drosophila melanogaster, Bombyx mori, Dolichovespula maculata, Giardia intestinalis [Aoki 2007, Vargas-Villarreal 2007]
- the isozymes belong to the pancreatic lipase gene family or to the phospholipase family; Cavia porcellus, Mus musculus, Homo sapiens, Rattus norvegicus [Aoki 2007]
- AtLCAT3; Arabidopsis thaliana [Noiriel 2004]
- BveA; Brucella melitensis bv. 1 [Kerrinnes 2015]
- DAD1; Arabidopsis thaliana [Ishiguro 2001]
- DAD1 (stands for defective in anther dehiscence1 gene); Arabidopsis thaliana [Ishiguro 2001]
- DDL1; Saccharomyces cerevisiae [Morisada 2018]
- endothelial lipase; Homo sapiens, Cavia porcellus, Mus musculus, Rattus norvegicus [Chen 2007, Aoki 2007, Qiu 2009, Shiu 2008, Badellino 2008, Keller 2008]
- H-Rev107; Mus musculus, Homo sapiens, Rattus norvegicus [Uyama 2009]
- hepatic lipase; Cavia porcellus, Mus musculus, Homo sapiens, Rattus norvegicus [Aoki 2007]
- intracellular phospholipase A1; Caenorhabditis elegans [Imae 2010]
- IPLA-1; Caenorhabditis elegans [Imae 2010]
- lacrimal lipase; Mus musculus [Aoki 2007]
- lipase H; Mus musculus [Aoki 2007]
- LipH; Gallus gallus [Hesse 2012]
- LIPI; Homo sapiens, Gallus gallus [Foell 2008, Hesse 2012]
- LPC; Katsuwonus pelamis [Satouchi 1994]
- membrane-associated phosphatidic acid-selective phospholipase A1; Homo sapiens [Sonoda 2002]
- mPA-PLA1; Homo sapiens [Sonoda 2002]
- mPA-PLA1alpha; Cavia porcellus, Mus musculus, Homo sapiens, Rattus norvegicus [Aoki 2007]
- mPA-PLA1beta; Homo sapiens, Cavia porcellus, Mus musculus, Rattus norvegicus [Hiramatsu 2003, Aoki 2007]
- OMPLA; Escherichia coli [Kingma 2002, Snijder 2001]
- outer membrane phospholipase A; Escherichia coli [Kingma 2002, Snijder 2001]
- PA-PLA1; Bos taurus, Sus scrofa, Homo sapiens [Lin 2000, Miyazawa 2003, Nakajima 2002]
- PA-PLA1/DDHD1; Mus musculus, Homo sapiens [Baba 2014]
- pancreatic lipase-associated protein 2; Homo sapiens [Eydoux 2008]
- pancreatic lipase-related protein 2; Cavia porcellus, Mus musculus, Homo sapiens, Rattus norvegicus [Aoki 2007]
- PAPLA1; Drosophila melanogaster [Kunduri 2014]
- phosphatidate 1-acylhydorolase; Katsuwonus pelamis [Hiratsuka 2008]
- phosphatidic acid phospholipase A1; Drosophila melanogaster [Kunduri 2014]
- phosphatidic acid-preferring phospholipase A1; Bos taurus, Homo sapiens, Mus musculus [Lin 2000, Nakajima 2002, Baba 2014]
- phosphatidic acid-preferring phospholipase A1/DDHD1; Mus musculus, Homo sapiens [Baba 2014]
- phosphatidic acid-selective phospholipase A; Homo sapiens [Hiramatsu 2003]
- phosphatidic acid-specific phospholipase A1; Sus scrofa [Miyazawa 2003]
- phospholipase A1; Serratia sp., Aspergillus oryzae, Vespula vulgaris [Song 2000, Mawatari 2009, Seismann 2010]
- phospholipase A1 alpha; Gallus gallus [Hesse 2012]
- phospholipase A1/2; Mus musculus, Homo sapiens, Rattus norvegicus [Uyama 2009]
- phospholipase A1beta; Homo sapiens [Foell 2008]
- phospholipase A1gamma; Homo sapiens [Morikawa 2009]
- phospholipase beta; Gallus gallus [Hesse 2012]
- Pla; Serratia sp. [Song 2002]
- PLA 1; Homo sapiens [Bolen 2011]
- PLA A1; Giardia intestinalis [Vargas-Villarreal 2007]
- PLA1; Tetrahymena thermophila, Katsuwonus pelamis, Aspergillus oryzae, Trypanosoma brucei, Cavia porcellus, Drosophila melanogaster, Mus musculus, Homo sapiens, Rattus norvegicus, Bombyx mori, Dolichovespula maculata, Fusarium venenatum, Polybia paulista, Vespa basalis, Serratia sp. xJF1, Pseudomonas sp., Capsicum annuum, Streptomyces albidoflavus, Fusarium oxysporum, Thermomyces lanuginosus, Trypanosoma cruzi, Legionella pneumophila [Hartmann 2000, Hirano 2000, Shiba 2001, Richmond 2007, Aoki 2007, Lilbaek 2007, Santos 2007, Chou 2008, Fu 2008, Hiratsuka 2008, Nishihara 2008, Seo 2008, Mawatari 2009, Sugimori 2012, Zhao 2014, Murayama 2013, Belaunzaran 2013, Gaspar 2014]
- PLA1/2; Mus musculus, Homo sapiens, Rattus norvegicus [Uyama 2009]
- PLA1A; Homo sapiens [Iida 2015]
- PLA1gamma; Homo sapiens [Morikawa 2009]
- PLA1S; Cavia porcellus, Mus musculus, Homo sapiens, Rattus norvegicus [Aoki 2007]
- Plase A1; Trypanosoma cruzi [Wainszelbaum 2001, Belaunzaran 2007]
- PLRP2; Cavia porcellus, Mus musculus, Homo sapiens, Rattus norvegicus [Aoki 2007]
- PLRP2 (PLRP2 shows lipase, phospholipase A1 and galactolipase activities); Homo sapiens [Eydoux 2008]
- PPL; Sus scrofa [Aloulou 2014]
- Rab5-activated phospholipase A1; Legionella pneumophila [Gaspar 2014]
- RP534 PLA; Rickettsia prowazekii [Housley 2011]
- RP534 protein; Rickettsia prowazekii [Housley 2011]
- Ves a 1; Vespa affinis [Sukprasert 2013]
- Ves v 1; Vespula vulgaris [Seismann 2010]
- vespapase; Vespa affinis [Sukprasert 2013]
- VesTS1; Vespa tropica [Rungsa 2018]
- VipD; Legionella pneumophila [Gaspar 2014]
- Yor022c; Saccharomyces cerevisiae [Urafuji 2016]

References:
[Nalbone 1986] Nalbone, G.; Hostetler, K.Y.; Leonardi, J.; Trotz, M.; Lafont, H. Partial characterization of rat heart cytosolic phospholipase A1 and demonstration of essential sulfhydryl groups (1986), Biochim. Biophys. Acta, 877, 88-95.
[Satouchi 1994] Satouchi, K.; Sakaguchi, M.; Shirakawa, M.; Hirano, K.; Tanaka, T. Lysophosphatidylcholine from white muscle of bonito Euthynnus pelamis (Linnaeus): involvement of phospholipase A activity for its production (1994), Biochim. Biophys. Acta, 1214, 303-308.
[Bellini 1993] Bellini, F.; Bruni, A. Role of a serum phospholipase A1 in the phosphati dylserine-induced T cell inhibition (1993), FEBS Lett., 316, 1-4.
[Guberman 1999] Guberman, A.; Hartmann, M.; Tiedtke, A.; Florin-Christensen, J.; Florin-Christensien, M. A method for the preparation of Tetrahymena thermophila phospholipase A1 suitable for large-scale production (1999), J. Appl. Microbiol., 86, 226-230.
[Song 2000] Song, J.K.; Rhee, J.S. Simultaneous enhancement of thermostability and catalytic activity of phospholipase A1 by evolutionary molecular engineering (2000), Appl. Environ. Microbiol., 66, 890-894.
[Song 2002] Song, J.K.; Chung, B.; Oh, Y.H.; Rhee, J.S. Construction of DNA-shuffled and incrementally truncated libraries by a mutagenic and unidirectional reassembly method: changing from a substrate specificity of phospholipase to that of lipase (2002), Appl. Environ. Microbiol., 68, 6146-6151.
[Hartmann 2000] Hartmann, M.; Guberman, A.; Florin-Christensen, M.; Tiedtke, A. Screening for and characterization of phospholipase A1 hypersecretory mutants of Tetrahymena thermophila (2000), Appl. Microbiol. Biotechnol., 54, 390-396.
[Wainszelbaum 2001] Wainszelbaum, M.; Isola, E.; Wilkowsky, S.; Cannata, J.J.B.; Florin-Christensen, J.; Florin-Christensen, M. Lysosomal phospholipase A1 in Trypanosoma cruzi: an enzyme with a possible role in the pathogenesis of Chagas' disease (2001), Biochem. J., 355, 765-770.
[Lin 2000] Lin, Q.; Higgs, H.N.; Glomset, J.A. Membrane lipids have multiple effects on interfacial catalysis by a phosphatidic acid-preferring phospholipase A1 from bovine testis (2000), Biochemistry, 39, 9335-9344.
[Hirano 2000] Hirano, K.; Okada, E.; Tanaka, T.; Satouchi, K. Purification and regiospecificity of multiple enzyme activities of phospholipase A1 from bonito muscle (2000), Biochim. Biophys. Acta, 1483, 325-333.
[Kingma 2002] Kingma, R.L.; Snijder, H.J.; Dijkstra, B.W.; Dekker, N.; Egmond, M.R. Functional importance of calcium binding sites in outer membrane phospholipase A (2002), Biochim. Biophys. Acta, 1561, 230-237.
[Miyazawa 2003] Miyazawa, D.; Ikemoto, A.; Fujii, Y.; Okuyama, H. Partial purification and characterization of phosphatidic acid-specific phospholipase A1 in porcine platelet membranes (2003), Biochim. Biophys. Acta, 1631, 17-25.
[Shiba 2001] Shiba, Y.; Ono, C.; Fukui, F.; Watanabe, I.; Serizawa, N.; Gomi, K.; Yoshikawa, H. High-level secretory production of phospholipase A1 by Saccharomyces cerevisiae and Aspergillus oryzae (2001), Biosci. Biotechnol. Biochem., 65, 94-101.
[Nakajima 2002] Nakajima, K.; Sonoda, H.; Mizoguchi, T.; Aoki, J.; Arai, H.; Nagahama, M.; Tagaya, M.; Tani, K. A novel phospholipase A1 with sequence homology to a mammalian Sec23p-interacting protein, p125 (2002), J. Biol. Chem., 277, 11329-11335.
[Sonoda 2002] Sonoda, H.; Aoki, J.; Hiramatsu, T.; Ishida, M.; Bandoh, K.; Nagai, Y.; Taguchi, R.; Inoue, K.; Arai, H. A novel phosphatidic acid-selective phospholipase A1 that produces lysophosphatidic acid (2002), J. Biol. Chem., 277, 34254-34263.
[Hiramatsu 2003] Hiramatsu, T.; Sonoda, H.; Takanezawa, Y.; Morikawa, R.; Ishida, M.; Kasahara, K.; Sanai, Y.; Taguchi, R.; Aoki, J.; Arai, H. Biochemical and molecular characterization of two phosphatidic acid-selective phospholipase A1s, mPA-PLA1alpha and mPA-PLA1beta (2003), J. Biol. Chem., 278, 49438-49447.
[Ishiguro 2001] Ishiguro, S.; Kawai-Oda, A.; Ueda, J.; Nishida, I.; Okada, K. The DEFECTIVE IN ANTHER DEHISCIENCE gene encodes a novel phospholipase A1 catalyzing the initial step of jasmonic acid biosynthesis, which synchronizes pollen maturation, anther dehiscence, and flower opening in Arabidopsis (2001), Plant Cell, 13, 2191-2209.
[Snijder 2001] Snijder, H.J.; Van Eerde, J.H.; Kingma, R.L.; Kalk, K.H.; Dekker, N.; Egmond, M.R.; Dijkstra, B.W. Structural investigations of the active-site mutant Asn156Ala of outer membrane phospholipase A: Function of the Asn-His interaction in the catalytic triad (2001), Protein Sci., 10, 1962-1969.
[Noiriel 2004] Noiriel, A.; Benveniste, P.; Banas, A.; Stymne, S.; Bouvier-Nave, P. Expression in yeast of a novel phospholipase A1 cDNA from Arabidopsis thaliana (2004), Eur. J. Biochem., 271, 3752-3764.
[Nassogne 2004] Nassogne, M.C.; Lizarraga, C.; N'Kuli, F.; Van Bambeke, F.; Van Binst, R.; Wallemacq, P.; Tulkens, P.M.; Mingeot-Leclercq, M.P.; Levade, T.; Courtoy, P.J. Cocaine induces a mixed lysosomal lipidosis in cultured fibroblasts, by inactivation of acid sphingomyelinase and inhibition of phospholipase A1 (2004), Toxicol. Appl. Pharmacol., 194, 101-110.
[Richmond 2007] Richmond, G.S.; Smith, T.K. The role and characterization of phospholipase A1 in mediating lysophosphatidylcholine synthesis in Trypanosoma brucei (2007), Biochem. J., 405, 319-329.
[Chen 2007] Chen, S.; Subbaiah, P.V. Phospholipid and fatty acid specificity of endothelial lipase: Potential role of the enzyme in the delivery of docosahexaenoic acid (DHA) to tissues (2007), Biochim. Biophys. Acta, 1771, 1319-1328.
[Aoki 2007] Aoki, J.; Inoue, A.; Makide, K.; Saiki, N.; Arai, H. Structure and function of extracellular phospholipase A1 belonging to the pancreatic lipase gene family (2007), Biochimie, 89, 197-204.
[Kim 2007] Kim, I.; Garcia, H.S.; Hill, C.G. Phospholipase A1-catalyzed synthesis of phospholipids enriched in n-3 polyunsaturated fatty acid residues (2007), Enzyme Microb. Technol., 40, 1130-1135.
[Lilbaek 2007] Lilbaek, H.M.; Fatum, T.M.; Ipsen, R.; Soerensen, N.K. Modification of milk and whey surface properties by enzymatic hydrolysis of milk phospholipids (2007), J. Agric. Food Chem., 55, 2970-2978.
[Vargas-Villarreal 2007] Vargas-Villarreal, J.; Escobedo-Guajardo, B.L.; Mata-Cardenas, B.D.; Palacios-Corona, R.; Cortes-Gutierrez, E.; Morales-Vallarta, M.; Sampayo-Reyes, A.; Said-Fernandez, S. Activity of intracellular phospholipase A1 and A2 in Giardia lamblia (2007), J. Parasitol., 93, 979-984.
[Belaunzaran 2007] Belaunzaran, M.L.; Wainszelbaum, M.J.; Lammel, E.M.; Gimenez, G.; Aloise, M.M.; Florin-Christensen, J.; Isola, E.L. Phospholipase A1 from Trypanosoma cruzi infective stages generates lipid messengers that activate host cell protein kinase C (2007), Parasitology, 134, 491-502.
[Santos 2007] Santos, L.D.; Santos, K.S.; de Souza, B.M.; Arcuri, H.A.; Cunha-Neto, E.; Castro, F.M.; Kalil, J.E.; Palma, M.S. Purification, sequencing and structural characterization of the phospholipase A1 from the venom of the social wasp Polybia paulista (Hymenoptera, Vespidae) (2007), Toxicon, 50, 923-937.
[Chou 2008] Chou, C.C.; Hou, M.H. Crystallization and preliminary X-ray diffraction analysis of phospholipase A1 isolated from hornet (Vespa basalis) venom (2008), Acta Crystallogr. Sect. F, 64, 1118-1120.
[Qiu 2009] Qiu, G.; Hill, J.S. Endothelial lipase promotes apolipoprotein AI-mediated cholesterol efflux in THP-1 macrophages (2009), Arterioscler. Thromb. Vasc. Biol., 29, 84-91.
[Shiu 2008] Shiu, S.W.; Tan, K.C.; Huang, Y.; Wong, Y. Type 2 diabetes mellitus and endothelial lipase (2008), Atherosclerosis, 198, 441-447.
[Eydoux 2008] Eydoux, C.; Spinelli, S.; Davis, T.L.; Walker, J.R.; Seitova, A.; Dhe-Paganon, S.; De Caro, A.; Cambillau, C.; Carriere, F. Structure of human pancreatic lipase-related protein 2 with the lid in an open conformation (2008), Biochemistry, 47, 9553-9564.
[Badellino 2008] Badellino, K.O.; Wolfe, M.L.; Reilly, M.P.; Rader, D.J. Endothelial lipase is increased in vivo by inflammation in humans (2008), Circulation, 117, 678-685.
[Fu 2008] Fu, J.; Huang, H.; Meng, K.; Yuan, T.; Yao, B.; Shi, Y.; Ouyang, P. A novel cold-adapted phospholipase A1 from Serratia sp. xjF1: Gene cloning, expression and characterization (2008), Enzyme Microb. Technol., 42, 187-194.
[Hiratsuka 2008] Hiratsuka, S.; Kitagawa, T.; Yamagishi, K.; Wada, S. Phospholipase A1 activity of crude enzyme extracted from the ovaries of skipjack tuna (2008), Fish. Sci., 74, 146-152.
[Keller 2008] Keller, P.M.; Rust, T.; Murphy, D.J.; Matico, R.; Trill, J.J.; Krawiec, J.A.; Jurewicz, A.; Jaye, M.; Harpel, M.; Thrall, S.; Schwartz, B. A high-throughput screen for endothelial lipase using HDL as substrate (2008), J. Biomol. Screen., 13, 468-475.
[Nishihara 2008] Nishihara, M.; Kamata, M.; Koyama, T.; Yazawa, K. New phospholipase A1-producing bacteria from a marine fish (2008), Mar. Biotechnol., 10, 382-387.
[Foell 2008] Foell, J.L.; Hesse, M.; Volkmer, I.; Schmiedel, B.J.; Neumann, I.; Staege, M.S. Membrane-associated phospholipase A1 beta (LIPI) is an ewing tumour-associated cancer/testis antigen (2008), Pediatr. Blood Cancer, 51, 228-234.
[Seo 2008] Seo, Y.S.; Kim, E.Y.; Mang, H.G.; Kim, W.T. Heterologous expression, and biochemical and cellular characterization of CaPLA1 encoding a hot pepper phospholipase A1 homolog (2008), Plant J., 53, 895-908.
[Mawatari 2009] Mawatari, S.; Yunoki, K.; Sugiyama, M.; Fujino, T. Simultaneous preparation of purified plasmalogens and sphingomyelin in human erythrocytes with phospholipase A1 from Aspergillus orizae (2009), Biosci. Biotechnol. Biochem., 73, 2621-2625.
[Seismann 2010] Seismann, H.; Blank, S.; Cifuentes, L.; Braren, I.; Bredehorst, R.; Grunwald, T.; Ollert, M.; Spillner, E. Recombinant phospholipase A1 (Ves v 1) from yellow jacket venom for improved diagnosis of hymenoptera venom hypersensitivity (2010), Clin. Mol. Allergy, 8, 7-7.
[Morikawa 2009] Morikawa, R.K.; Aoki, J.; Kano, F.; Murata, M.; Yamamoto, A.; Tsujimoto, M.; Arai, H. Intracellular phospholipase A1gamma (iPLA1gamma) is a novel factor involved in coat protein complex I- and Rab6-independent retrograde transport between the endoplasmic reticulum and the Golgi complex (2009), J. Biol. Chem., 284, 26620-26630.
[Uyama 2009] Uyama, T.; Morishita, J.; Jin, X.H.; Okamoto, Y.; Tsuboi, K.; Ueda, N. The tumor suppressor gene H-Rev107 functions as a novel Ca2+-independent cytosolic phospholipase A1/2 of the thiol hydrolase type (2009), J. Lipid Res., 50, 685-693.
[Housley 2011] Housley, N.A.; Winkler, H.H.; Audia, J.P. The Rickettsia prowazekii ExoU homologue possesses phospholipase A1 (PLA1), PLA2, and Lyso-PLA2 activities and can function in the absence of any eukaryotic cofactors in vitro (2011), J. Bacteriol., 193, 4634-4642.
[Bolen 2011] Bolen, A.L.; Naren, A.P.; Yarlagadda, S.; Beranova-Giorgianni, S.; Chen, L.; Norman, D.; Baker, D.L.; Rowland, M.M.; Best, M.D.; Sano, T.; Tsukahara, T.; Liliom, K.; Igarashi, Y.; Tigyi, G. The phospholipase A1 activity of lysophospholipase A-I links platelet activation to LPA production during blood coagulation (2011), J. Lipid Res., 52, 958-970.
[Imae 2010] Imae, R.; Inoue, T.; Kimura, M.; Kanamori, T.; Tomioka, N.H.; Kage-Nakadai, E.; Mitani, S.; Arai, H. Intracellular phospholipase A1 and acyltransferase, which are involved in Caenorhabditis elegans stem cell divisions, determine the sn-1 fatty acyl chain of phosphatidylinositol (2010), Mol. Biol. Cell, 21, 3114-3124.
[Hesse 2012] Hesse, M.; Willscher, E.; Schmiedel, B.J.; Posch, S.; Golbik, R.P.; Staege, M.S. Sequence and expression of the chicken membrane-associated phospholipases A1 alpha (LIPH) and beta (LIPI) (2012), Mol. Biol. Rep., 39, 761-769.
[Borodina 2011] Borodina, I.; Jensen, B.M.; Wagner, T.; Hachem, M.A.; S?ndergaard, I.; Poulsen, L.K. Expression of enzymatically inactive wasp venom phospholipase A1 in Pichia pastoris (2011), PLoS ONE, 6, e21267.
[Aloulou 2014] Aloulou, A.; Frikha, F.; Noiriel, A.; Bou Ali, M.; Abousalham, A. Kinetic and structural characterization of triacylglycerol lipases possessing phospholipase A1 activity (2014), Biochim. Biophys. Acta, 1841, 581-587.
[Sugimori 2012] Sugimori, D.; Kano, K.; Matsumoto, Y. Purification, characterization, molecular cloning and extracellular production of a phospholipase A1 from Streptomyces albidoflavus NA297 (2012), FEBS open bio, 2, 318-327.
[Zhao 2014] Zhao, T.; No, d.a..S.; Kim, B.H.; Garcia, H.S.; Kim, Y.; Kim, I.H. Immobilized phospholipase A1-catalyzed modification of phosphatidylcholine with n-3 polyunsaturated fatty acid (2014), Food Chem., 157, 132-140.
[Baba 2014] Baba, T.; Kashiwagi, Y.; Arimitsu, N.; Kogure, T.; Edo, A.; Maruyama, T.; Nakao, K.; Nakanishi, H.; Kinoshita, M.; Frohman, M.A.; Yamamoto, A.; Tani, K. Phosphatidic acid (PA)-preferring phospholipase A1 regulates mitochondrial dynamics (2014), J. Biol. Chem., 289, 11497-11511.
[Kunduri 2014] Kunduri, G.; Yuan, C.; Parthibane, V.; Nyswaner, K.; Kanwar, R.; Nagashima, K.; Britt, S.; Mehta, N.; Kotu, V.; Porterfield, M.; Tiemeyer, M.; Dolph, P.; Acharya, U.; Acharya, J. Phosphatidic acid phospholipase A1 mediates ER-Golgi transit of a family of G protein-coupled receptors (2014), J. Cell Biol., 206, 79-96.
[Murayama 2013] Murayama, K.; Kano, K.; Matsumoto, Y.; Sugimori, D. Crystal structure of phospholipase A1 from Streptomyces albidoflavus NA297 (2013), J. Struct. Biol., 182, 192-196.
[Belaunzaran 2013] Belaunzaran, M.L.; Wilkowsky, S.E.; Lammel, E.M.; Gimenez, G.; Bott, E.; Barbieri, M.A.; de Isola, E.L. Phospholipase A1: a novel virulence factor in Trypanosoma cruzi (2013), Mol. Biochem. Parasitol., 187, 77-86.
[Gaspar 2014] Gaspar, A.H.; Machner, M.P. VipD is a Rab5-activated phospholipase A1 that protects Legionella pneumophila from endosomal fusion (2014), Proc. Natl. Acad. Sci. USA, 111, 4560-4565.
[Sukprasert 2013] Sukprasert, S.; Rungsa, P.; Uawonggul, N.; Incamnoi, P.; Thammasirirak, S.; Daduang, J.; Daduang, S. Purification and structural characterisation of phospholipase A1 (Vespapase, Ves a 1) from Thai banded tiger wasp (Vespa affinis) venom (2013), Toxicon, 61, 151-164.
[Iida 2015] Iida, Y.; Sunami, E.; Yamashita, H.; Hiyoshi, M.; Ishihara, S.; Yamaguchi, H.; Inoue, A.; Makide, K.; Tsuno, N.H.; Aoki, J.; Kitayama, J.; Watanabe, T. Phosphatidylserine-specific phospholipase A1 (PS-PLA1) expression in colorectal cancer correlates with tumor invasion and hematogenous metastasis (2015), Anticancer Res., 35, 1459-1464 .
[Kerrinnes 2015] Kerrinnes, T.; Young, B.M.; Leon, C.; Roux, C.M.; Tran, L.; Atluri, V.L.; Winter, M.G.; Tsolis, R.M. Phospholipase A1 modulates the cell envelope phospholipid content of Brucella melitensis, contributing to polymyxin resistance and pathogenicity (2015), Antimicrob. Agents Chemother., 59, 6717-6724 .
[Goni 2018] Goni, M.; Pacheco, C.; Constenla, D.; Carelli, A. Solvent-free enzymatic hydrolysis of non-polar lipids in crude sunflower lecithin using phospholipase A1 (Lecitase Ultra) (2018), Biocatal. Biotransform., 36, 341-351 .
[Urafuji 2016] Urafuji, K.; Arioka, M. Yor022c protein is a phospholipase A1 that localizes to themitochondrial matrix (2016), Biochem. Biophys. Res. Commun., 480, 302-308 .
[Hama 2015] Hama, S.; Onodera, K.; Yoshida, A.; Noda, H.; Kondo, A. Improved production of phospholipase A1 by recombinant Aspergillus oryzae through immobilization to control the fungal morphology under nutrient-limited conditions (2015), Biochem. Eng. J., 96, 1-6 .
[Morisada 2018] Morisada, S.; Nishida, I.; Kawamukai, M.; Horiuchi, H.; Fukuda, R. Suppression of respiratory growth defect of mutant deficient in mitochondrial phospholipase A1 by overexpression of genes involved in coenzyme Q synthesis in Saccharomyces cerevisiae (2018), Biosci. Biotechnol. Biochem., 82, 1633-1639 .
[Lim 2016] Lim, H.; Park, Y.; Jang, Y.; Choi, J.; Oh, J.; Park, J.; Song, J.; Kim, D. Cell-free synthesis of functional phospholipase A1 from Serratia sp. (2016), Biotechnol. Biofuels, 9, 159 .
[Lim 2015] Lim, C.; Kim, B.; Kim, I.; Lee, M. Modeling and optimization of phospholipase A1-catalyzed hydrolysis of phosphatidylcholine using response surface methodology for lysophosphatidylcholine production (2015), Biotechnol. Prog., 31, 35-41 .
[Bang 2016] Bang, H.J.; Kim, I.H.; Kim, B.H. Phospholipase A1-catalyzed hydrolysis of soy phosphatidylcholine to prepare L-alpha-glycerylphosphorylcholine in organic-aqueous media (2016), Food Chem., 190, 201-206 .
[El Alaoui 2016] El Alaoui, M.; Soulere, L.; Noiriel, A.; Popowycz, F.; Khatib, A.; Queneau, Y.; Abousalham, A. A continuous spectrophotometric assay that distinguishes between phospholipase A1 and A2 activities (2016), J. Lipid Res., 57, 1589-1597 .
[Li 2016] Li, Z.; Liu, H.; Zhao, G.; Wang, P.; Wang, L.; Wu, H.; Fang, X.; Sun, X.; Wu, X.; Zheng, Z. Enhancing the performance of a phospholipase A1 for oil degumming by bio-imprinting and immobilization (2016), J. Mol. Catal. B, 123, 122-131 .
[Kaur 2017] Kaur, G.; Soni, S.; Tewari, R. Optimization of phospholipase A1 (PLA1) production from a soil isolate Bacillus subtilis subsp. inaquosorum RG1 via solid state fermentation (2017), J. Pure Appl. Microbiol., 11, 829-836 .
[Rungsa 2018] Rungsa, P.; Peigneur, S.; Daduang, S.; Tytgat, J. Purification and biochemical characterization of VesT1s, a novel phospholipase A1 isoform isolated from the venom of the greater banded wasp Vespa tropica (2018), Toxicon, 148, 74-84 .